coq-2, Protein COQ-2 (Caenorhabditis elegans)
=============================================

Lipid-related gene in the LIPID MAPS Proteome Database (LMP007860). Gene ID 175969. UniProt Q8I7J4, Q5DX47, Q8I7J3.

Synonyms: CELE_F57B9.4
GO function: polyprenyltransferase activity (ISS)
GO process: ubiquinone biosynthetic process (IMP)
GO component: integral component of mitochondrial membrane (ISS)
Domains: UbiA prenyltransferase family